Glycolysis and Gluconeogenesis in Methanococcus maripaludis
Subsystem of Richards2016 - Genome-scale metabolic reconstruction of Methanococcus maripaludis (iMR539) (BioModels BIOMD0000001099), a genome-scale metabolic model of Methanococcus maripaludis. It holds 12 reactions and 12 genes.

1. 2-Phospho-D-glycerate hydro-lyase, EC 4.2.1.11
   2-Phospho-D-glycerate <=> H2O + Phosphoenolpyruvate  (cytosol)
   Genes: MMP0396

2. ATP:pyruvate O2-phosphotransferase, EC 2.7.1.40
   ATP + Pyruvate <=> ADP + Phosphoenolpyruvate  (cytosol)
   Genes: MMP1605

3. D-Glucose-6-phosphate ketol-isomerase, EC 5.3.1.9
   D-glucose-6-phosphate <=> D-fructose-6-phosphate  (cytosol)
   Genes: MMP1295

4. beta-D-Glucose 6-phosphate ketol-isomerase, EC 5.3.1.9
   beta-D-Glucose 6-phosphate <=> D-fructose-6-phosphate  (cytosol)
   Genes: MMP1295

5. D-Fructose-1,6-bisphosphate 1-phosphohydrolase, EC 3.1.3.11
   H2O + D-fructose-1,6-bisphosphate <=> H+ + Phosphate + D-fructose-6-phosphate  (cytosol)
   Genes: MMP0317

6. D-Fructose-1,6-bisphosphate D-glyceraldehyde-3-phosphate-lyase, EC 4.1.2.13
   D-fructose-1,6-bisphosphate <=> Glycerone-phosphate + Glyceraldehyde3-phosphate  (cytosol)
   Genes: MMP0293

7. D-glyceraldehyde-3-phosphate:ferredoxin oxidoreductase, EC 1.2.7.6
   H2O + Glyceraldehyde3-phosphate + Oxidizedferredoxin => 3 H+ + 3-Phosphoglycerate + Reducedferredoxin  (cytosol)
   Genes: MMP0945

8. 2-Phospho-D-glycerate 2,3-phosphomutase, EC 5.4.2.1, 5.4.2.4
   2-Phospho-D-glycerate <=> 3-Phosphoglycerate  (cytosol)
   Genes: MMP0598 or MMP1439 or MMP0112

9. ATP:3-phospho-D-glycerate 1-phosphotransferase, EC 2.7.2.3
   H+ + ATP + 3-Phosphoglycerate <=> ADP + 1,3-Bisphospho-D-glycerate  (cytosol)
   Genes: MMP1532

10. D-Glyceraldehyde-3-phosphate:NADP+ oxidoreductase(phosphorylating), EC 1.2.1.12, 1.2.1.13, 1.2.1.59
   NADPH + 1,3-Bisphospho-D-glycerate => NADP + Phosphate + Glyceraldehyde3-phosphate  (cytosol)
   Genes: MMP0325

11. ATP:pyruvate,water phosphotransferase, EC 2.7.9.2
   H2O + ATP + Pyruvate => H+ + Phosphate + Phosphoenolpyruvate + AMP  (cytosol)
   Genes: MMP1094

12. alpha-D-Glucose 6-phosphate ketol-isomerase, EC 5.1.3.15, 5.3.1.9
   D-glucose-6-phosphate <=> beta-D-Glucose 6-phosphate  (cytosol)
   Genes: MMP1295